Type: synthetic organic

Targets:
nicotinic acetylcholine receptor α2 subunit [Chrna2] (agonist, full agonist; pKd 10.1-10.1; rat; α2β4)
nicotinic acetylcholine receptor α2 subunit [CHRNA2] (agonist, full agonist; pKd 10.4; human; α2β4)
nicotinic acetylcholine receptor α2 subunit [Chrna2] (agonist, full agonist; pKd 10.7-11.0; rat; α2β2)
nicotinic acetylcholine receptor α3 subunit [CHRNA3] (agonist, full agonist; pKd 9.6; human; α3β4)
nicotinic acetylcholine receptor α3 subunit [Chrna3] (agonist, full agonist; pKd 9.5-9.5; rat; α3β4)
nicotinic acetylcholine receptor α3 subunit [Chrna3] (agonist, full agonist; pKd 10.5-10.9; rat; α3β2)
nicotinic acetylcholine receptor α3 subunit [CHRNA3] (agonist, full agonist; pKd 11.1; human; α3β2)
nicotinic acetylcholine receptor α4 subunit [Chrna4] (agonist, full agonist; pKd 9.3-9.5; rat; α4β2)
nicotinic acetylcholine receptor α4 subunit [CHRNA4] (agonist, full agonist; pKd 10.5-11.0; human; α4β2)
nicotinic acetylcholine receptor α4 subunit [CHRNA4] (agonist, full agonist; pKd 9.7; human; α4β4)
nicotinic acetylcholine receptor α4 subunit [Chrna4] (agonist, full agonist; pKd 9.0-9.1; rat; α4β4)

Ligand: [125I]epibatidine